Complex: DMXL1-ROGDI-WDR7 complex
Species: Homo sapiens
Database: CORUM
Description: The DMXL1-ROGDI-WDR7 complex is proposed to act as a chaperone for v-ATPase assembly based on its yeast homolog.
Synonyms: RAVE-like complex
Functions: protein folding
Cell line: HEK293T cells
Purification: pull down
Reference: PMID 35271311

Subunits (3):
- WDR7 (WD repeat domain 7): WD repeat-containing protein 7
- ROGDI (rogdi atypical leucine zipper): Protein rogdi homolog
- DMXL1 (Dmx like 1): DmX-like protein 1
